Pathway figure: Gasdermin D (GSDMD)-mediated cell death
Paper: Mechanisms and Therapeutic Regulation of Pyroptosis in Inflammatory Diseases and Cancer. Zhaodi Zheng, et al. Int J Mol Sci. 2020 Feb;21(4):1456. PMC7073143, F1
Possible Homo sapiens genes, matched automatically to the figure's text: PYCARD, GSDMD, BAX

Caption: Gasdermin D (GSDMD)-mediated cell death. When physiological or pathological stimuli activates inflammasomes, ASC is recruited to lead to activation of caspase1. GSDMD is cleaved by caspase1 to release active GSDMD-N, translocating to the plasma membrane to induce pyroptosis. Meanwhile, GSDMD-N can also permeabilize the mitochondrial membrane to trigger the mitochondrial apoptotic pathway downstream of inflammasome activation, inducing cell apoptosis.
